Swap70: innate immunity interactions
Curated in InnateDB. Organism: Mus musculus.

Irf4 physically associates with Swap70 (physical association). anti bait coimmunoprecipitation, B cell, PMID 22370718